olaquindox
Cricetulus griseus, Comparative Toxicogenomics Database, MeSH C013168

Olaquindox results in increased mutagenesis of gene:
- HPRT1 (PMID 23774262)
